Organism: Salmonella paratyphi A (strain ATCC 9150 / SARB42)

Sub-pathway: L-tryptophan from chorismate
Step 5 of 5: Tryptophan synthase alpha chain, gene trpA (SPA1150), UniProt Q5PNM0, EC 4.2.1.20
  (1S,2R)-1-C-(indol-3-yl)glycerol 3-phosphate + L-serine = D-glyceraldehyde 3-phosphate + L-tryptophan + H2O [RHEA:10532]
  Function: The alpha subunit is responsible for the aldol cleavage of indoleglycerol phosphate to indole and glyceraldehyde 3-phosphate.
  Evidence for the pathway: by sequence model
Step 5 of 5: Tryptophan synthase beta chain, gene trpB (SPA1151), UniProt Q5PD17, EC 4.2.1.20
  (1S,2R)-1-C-(indol-3-yl)glycerol 3-phosphate + L-serine = D-glyceraldehyde 3-phosphate + L-tryptophan + H2O [RHEA:10532]
  Cofactors: pyridoxal 5'-phosphate
  Evidence for the pathway: by sequence model

Pathway: L-tryptophan biosynthesis (amino-acid biosynthesis) in Salmonella paratyphi A (strain ATCC 9150 / SARB42).
